SynGO synapse annotation of Rps17
Organism: Mus musculus
Type: Gene Ontology causal activity model
Rationale: The supplemental table S1 contains proteins identified in the PSD preparation (Synaptic junctional protein preparation). For proteins coming from datasets derived from PSD (detergent-resistant synaptic junctions) preparations without defined selection / enrichment of the pre- or postsynaptic compartment we cannot assign these proteins to excitatory and/or inhibitory nor to the presynapse or / and postsynapse without further information.. Experimental description: Briefly adult mouse brains (2-16 months, 20 animals, 10 g wet weight) were homogenized ... p. 915

Annotated activities:
1. activity of Rps17 [PMID 16452087]
   occurs in: synapse (part of brain) [PMID 16452087]

Gene products: Rps17